MNXR179448: RXN-4308

Reaction: N(6)-(dimethylallyl)adenosine 5'-phosphate (MNXM2134) + NADPH (MNXM738702) = 9-ribosyl-trans-zeatin 5'-phosphate (MNXM3375) + NADP(+) (MNXM5)
Not balanced or not checked.
Compounds:
- N(6)-(dimethylallyl)adenosine 5'-phosphate (MNXM2134; chebi:57526), C15H20N5O7P, charge -2, SMILES CC(C)=CCNC1=NC=NC2=C1N=CN2[C@@H]1O[C@H](COP(=O)([O-])[O-])[C@@H](O)[C@H]1O
- NADPH (MNXM738702; chebi:57783), C21H26N7O17P3, charge -4, SMILES NC(=O)C1=CN([C@@H]2O[C@H](COP(=O)([O-])OP(=O)([O-])OC[C@H]3O[C@@H](N4C=NC5=C4N=CN=C5N)[C@H](OP(=O)([O-])[O-])[C@@H]3O)[C@@H](O)[C@H]2O)C=CC1
- 9-ribosyl-trans-zeatin 5'-phosphate (MNXM3375; chebi:87947), C15H20N5O8P, charge -2, SMILES C/C(=C\CNC1=NC=NC2=C1N=CN2[C@@H]1O[C@H](COP(=O)([O-])[O-])[C@@H](O)[C@H]1O)CO
- NADP(+) (MNXM5; chebi:58349), C21H25N7O17P3, charge -3, SMILES NC(=O)C1=CC=C[N+]([C@@H]2O[C@H](COP(=O)([O-])OP(=O)([O-])OC[C@H]3O[C@@H](N4C=NC5=C4N=CN=C5N)[C@H](OP(=O)([O-])[O-])[C@@H]3O)[C@@H](O)[C@H]2O)=C1

The same reaction in each source database:
- ModelSEED rxn30830 (RXN-4308; reac_761): NADPH + Isopentenyl-AMP = NADP + trans-Zeatin riboside monophosphate
